12 reactions in ModelSEED biochemistry, ordered through shared intermediates.

1. 3,3',5'-triiodo-L-thyronine 5'-deiodinase (rxn20959): 3,3',5'-Triiodo-L-thyronine + Donor-H2 <=> H+ + I- + Acceptor + 2-amino-3-[4-(4-hydroxy-3-iodophenoxy)-3-iodophenyl]propanoic acid. EC 1.97.1.10
2. acceptor:3,3',5'-triiodo-L-thyronine oxidoreductase (iodinating) (rxn17371): H+ + I- + 3,3',5'-Triiodo-L-thyronine + Acceptor <=> Donor-H2 + 3,3',5,5'-tetraiodo-L-thyronine. EC 1.97.1.11
3. 3,5,3'-triiodo-L-thyronine 5-deiodinase (rxn20962): T3 + Donor-H2 <=> H+ + I- + Acceptor + 2-amino-3-[4-(4-hydroxy-3-iodophenoxy)-3-iodophenyl]propanoic acid. EC 1.21.99.3, 1.97.1.11
4. 3,3'-diiodothyronine 3'-deiodinase (rxn22325): 2-amino-3-[4-(4-hydroxy-3-iodophenoxy)-3-iodophenyl]propanoic acid + Donor-H2 <=> H+ + I- + Acceptor + 3-monoiodo-L-thyronine
5. 3-momoiodothyronine 3-deiodinase (rxn22326): 3-monoiodo-L-thyronine + Donor-H2 <=> H+ + I- + Acceptor + 4-(4-hydroxyphenoxy)-L-phenylalanine
6. diiodothyronine 5'-deiodinase [ambiguous] (rxn27329): H+ + I- + T3 + Acceptor <=> Donor-H2 + 3,3',5,5'-tetraiodo-L-thyronine. EC 1.97.1.10
7. 3,5,3'-triiodo-L-thyronine 3'-deiodinase (rxn22331): T3 + Donor-H2 <=> H+ + I- + Acceptor + 3,5-diiodo-L-thyronine
8. 3,5-diiodothyronine 5-deiodinase (rxn22332): 3,5-diiodo-L-thyronine + Donor-H2 <=> H+ + I- + Acceptor + 3-monoiodo-L-thyronine. EC 1.97.1.11
9. 3,3',5'-triiodo-L-thyronine 3-deiodinase (rxn22334): 3,3',5'-Triiodo-L-thyronine + Donor-H2 <=> H+ + I- + Acceptor + 3',5'-diiodo-L-thyronine
10. 3',5'-diiodothyronine 5'-deiodinase (rxn22336): 3',5'-diiodo-L-thyronine + Donor-H2 <=> H+ + I- + Acceptor + 3'-T1. EC 1.21.99.4, 1.97.1.10
11. 3'-momoiodothyronine 3'-deiodinase (rxn22330): 3'-T1 + Donor-H2 <=> H+ + I- + Acceptor + 4-(4-hydroxyphenoxy)-L-phenylalanine
12. 3,3'-diiodothyronine 3-deiodinase (rxn22328): 2-amino-3-[4-(4-hydroxy-3-iodophenoxy)-3-iodophenyl]propanoic acid + Donor-H2 <=> H+ + I- + Acceptor + 3'-T1

Name of this MetaCyc pathway: thyroid hormone metabolism I (via deiodination)
Classes: Thyroid Hormone Metabolism; Hormone Degradation; Degradation/Utilization/Assimilation